Pathway figure: EGFRi-induced diarrhea and the potential therapeutic action of JAK inhibition
Paper: JAK inhibitors alleviate EGFR-inhibitor-induced diarrhea by protecting intestinal stem cells from adaptive-immune-exacerbated injury. Yuan Cheng, et al. Nat Commun. 2026;17(NA). PMC13249821, F10
Automatic matches of the figure's words to Homo sapiens gene names (unchecked): MLN, CXCL13, CCL19, CCL20, CCL21

Caption: Left panel (Healthy): Under homeostatic conditions, the intestinal epithelium maintains normal architecture. Right panel (EGFRi): Upon EGFR inhibition, intestinal stem cell proliferation is suppressed, leading to villous atrophy. Damage dintestinal epithelial cells release chemokines (CXCL12, CXCL13, CCL19, CCL20, CCL21), promoting T and B cell migration from Peyer's patches to the intestinal lamina propria. JAK inhibitors suppress the JAK-STAT pathway, with its phosphorylation indicated by P. Symbols and cell types: Arrows indicate signaling, chemokine release, or cell migration. Cell types include intestinal epithelial cell (IEC), goblet cell, T cell, B cell, stem cell, and M cell. Tissue structures include the epithelium, mesenteric lymph node (MLN), and Peyer's patch (PP)
